In silico immune infiltration profiling combined with functional enrichment analysis reveals a potential role for naïve B cells as a trigger for severe immune responses in the lungs of COVID-19 patients
In silico immune infiltration profiling combined with functional enrichment analysis reveals a potential role for naïve B cells as a trigger for severe immune responses in the lungs of COVID-19 patients. Yi-Ying Wu, et al. PLoS One. 2020;15(12):e0242900. PMC7710067, Fig 8

SARS-CoV-2 infection may activate and promote the adhesion and accumulation of naïve B cells to the mediastinal lymph node with β2 integrin (LFA-1) and α4β1 integrin. The increased infiltration of naïve B cells activated by spike proteins from SARS-CoV-2 secretes large amounts of IgM to promote extrafollicular response and humoral immune response. Monocytes are recruited and differentiate to macrophage in response to the robust humoral immune response. Secreted IgM simultaneously activates the complement system and Fc receptor in dendritic cells and macrophage to increase antigen presentation and phagocytosis to facilitate innate and adaptive immunity. On the other hand, high affinity or abundant SARS-CoV-2 presented by antigen-presenting cell (APC) such as dendritic cell may stimulate IL-12-dependent plasma cell differentiation in naïve B cells to produce more IgM, instead of promoting B cell proliferation and differentiation by CD40/CD40L signaling mediated germinal center formation. Ibrutinib inhibits B-cell growth by specifically inhibiting Bruton kinase, which is thought to be critical for the BCR signaling pathway; Natalizumab reduces B-cell migration by blocking α4β1 integrin. Fingolimod reduces B-cell egress out of the lymph node by stimulating S1PR1/3 to internalize the receptors.

Text mining of the figure suggests these Homo sapiens genes: APC, IFNG, IL12A, IL12B
